Pathway figure: The role of epigenetics in the biology of multiple myeloma.
Paper: The role of epigenetics in the biology of multiple myeloma. K Dimopoulos, et al. Blood Cancer J. 2014 May;4(5):e207. PMC4042299, F3
Possible Homo sapiens genes, matched automatically to the figure's text: CTNNB1, WIF1, CDK6, CDK4, PIAS3, STAT3, SOCS1

Caption: Combination of promoter hypermethylation of tumor suppressor genes acting as inhibitors of cancer pathways as well as abnormal expression of miRNAs contribute to the activation of the cyclin D/CDK pathway, Jak/STAT3 pathway, Wnt/β-catenin signaling pathway and disruption of DAPk/p53 interaction. The dark circles above genes and miRNAs indicate DNA methylation and silencing of the respective gene/miRNA.
